Monomethylhydrazine
Rattus norvegicus, Comparative Toxicogenomics Database, MeSH D009002

Monomethylhydrazine results in increased activity of protein:
- Maoa, Maob (PMID 8583353)

Monomethylhydrazine results in decreased activity of protein:
- Aoc3 (PMID 8583353)
